Reaction: beta-D-fructose + D-glucose 6-phosphate = alpha,alpha-trehalose 6-phosphate + H2O
Mass and charge balanced.
Compounds:
- beta-D-fructose (MNXM1364098; chebi:28645), C6H12O6, charge 0, SMILES OC[C@H]1O[C@](O)(CO)[C@@H](O)[C@@H]1O
- D-glucose 6-phosphate (MNXM1364111; chebi:61548), C6H11O9P, charge -2, SMILES O=P([O-])([O-])OC[C@H]1OC(O)[C@H](O)[C@@H](O)[C@@H]1O
- alpha,alpha-trehalose 6-phosphate (MNXM448; chebi:58429), C12H21O14P, charge -2, SMILES O=P([O-])([O-])OC[C@H]1O[C@H](O[C@H]2O[C@H](CO)[C@@H](O)[C@H](O)[C@H]2O)[C@H](O)[C@@H](O)[C@@H]1O
- H2O (WATER; mnx:WATER), H2O, charge 0, SMILES [H]O[H]

The same reaction in each source database:
- BiGG: D-Fructose + D-Glucose 6-phosphate = H2O H2O + Alpha,alpha'-Trehalose 6-phosphate

Names: Beta-fructofuranosidase

Source identifiers: BiGG FFSD1r
MetaNetX MNXR99591
